MNXR184889: reaction in the MetaNetX namespace

Reaction: D-galactose (MNXM1108176) + Lactosyl-Ceramides (MNXM527861) = Trihexosylceramide (MNXM1371201) + H2O (WATER)
Not balanced or not checked.
Compounds:
- D-galactose (MNXM1108176; chebi:4139), C6H12O6, charge 0, SMILES OC[C@H]1OC(O)[C@H](O)[C@@H](O)[C@H]1O
- Lactosyl-Ceramides (MNXM527861; seedM:cpd27394), C31H56NO13*, charge 0, SMILES [*]C(=O)N[C@@H](CO[C@@H]1O[C@H](CO)[C@@H](O[C@@H]2O[C@H](CO)[C@H](O)[C@H](O)[C@H]2O)[C@H](O)[C@H]1O)[C@H](O)/C=C/CCCCCCCCCCCCC
- Trihexosylceramide (MNXM1371201; seedM:cpd02885), C37H66NO18*, charge 0, SMILES [*]C(=O)N[C@@H](CO[C@@H]1O[C@H](CO)[C@@H](O[C@@H]2O[C@H](CO)[C@H](O[C@H]3O[C@H](CO)[C@H](O)[C@H](O)[C@H]3O)[C@H](O)[C@H]2O)[C@H](O)[C@H]1O)[C@H](O)/C=C/CCCCCCCCCCCCC
- H2O (WATER; mnx:WATER), H2O, charge 0, SMILES [H]O[H]
EC numbers: 3.2.1.47 (Transferred entry: 3.2.1.22)

The same reaction in each source database:
- ModelSEED rxn42968: H2O + Trihexosylceramide = Galactose + Lactosyl-Ceramides
